Kanosamine 6-phosphate (cpd08992) in ModelSEED biochemistry

formula C6H13NO8P, charge -1, mass 259.0; SMILES [NH3+][C@H]1[C@H](O)[C@@H](COP(=O)([O-])[O-])OC(O)[C@@H]1O; InChIKey FNLHPZUNSZDBLN-CBPJZXOFSA-M

Synonyms: 3-amino-3-deoxy-6-O-phosphono-D-glucopyranose; 3-ammonio-3-deoxy-6-O-phosphonato-D-glucopyranose; D-Kanosamine 6-phosphate; D-kanosamine 6-phosphate; D-kanosamine 6-phosphate(1-); D-kanosamine-6-phosphate; kanosamine 6-phosphate(1-); kanosamine-6-phosphate

KEGG C12213; MetaCyc CPD-10225; ChEBI 72748

Formed in:
- Kanosamine => Kanosamine 6-phosphate (rxn04441)
- ATP + Kanosamine <=> ADP + H+ + Kanosamine 6-phosphate (rxn39734, EC 2.7.1.179)
Consumed in:
- Kanosamine 6-phosphate <=> Aminofructose 6-phosphate (rxn04442, EC 5.3.1.-)
- H2O + Kanosamine 6-phosphate => Phosphate + Kanosamine (rxn40318, EC 3.1.3.92)
- 2-Oxoglutarate + Kanosamine 6-phosphate <=> L-Glutamate + 3-Dehydro-D-glucose 6-phosphate (rxn40438, EC 2.6.1.104)